# resorcinol 4-hydroxylase (FADH2)
KEGG ortholog K20942
Symbol: graA
EC: 1.14.14.27

Reactions catalysed
* Resorcinol + FADH2 + Oxygen <=> Benzene-1,2,4-triol + FAD + H2O (R11348)

Pathways
* Benzoate degradation (map00362)
* Microbial metabolism in diverse environments (map01120)

Functional classification
* Enzymes > 1. Oxidoreductases > 1.14  Acting on paired donors, with incorporation or reduction of molecular oxygen > 1.14.14  With reduced flavin or flavoprotein as one donor, and incorporation of one atom of oxygen into the other donor > 1.14.14.27  resorcinol 4-hydroxylase (FADH2)

Cross-references
* COG: COG1960

References
* Yoshida M et al. Biochemical and genetic analysis of the gamma-resorcylate (2,6-dihydroxybenzoate) catabolic pathway in Rhizobium sp. strain MTP-10005: identification and functional analysis of its gene cluster. J Bacteriol 189:1573-81 (2007) doi:10.1128/JB.01675-06
